Organism: Homo sapiens
Source: CORUM
Cell line: COS-7 cells
Purification: fluorescent resonance energy transfer
Reference: PMID 20826542

Subunits (2):
- GRM2 (glutamate metabotropic receptor 2): Metabotropic glutamate receptor 2; 1 copies
- GRM7 (glutamate metabotropic receptor 7): Metabotropic glutamate receptor 7; 1 copies

Complex: GRM2-GRM7 complex
Synonyms: mGluR2-mGluR7 complex; metabotropic glutamate receptor heterodimer
Functions: G protein-coupled receptor signaling pathway; glutamate receptor activity
